MNXR154419: reaction in the MetaNetX namespace

Reaction: adenosylcob(III)inamide-GDP (MNXM1101279) + alpha-ribazole (MNXM729592) = GMP (MNXM1101285) + Adenosyl cobyrinate diamide (MNXM735499)
Not balanced or not checked.
Compounds:
- adenosylcob(III)inamide-GDP (MNXM1101279; chebi:60487), C68H95CoN21O21P2, charge -1, SMILES CC1=C2N3[C@H]([C@H](CC(N)=O)[C@@]2(C)CCC(=O)NC[C@@H](C)OP(=O)([O-])OP(=O)([O-])OC[C@H]2O[C@@H](N4C=NC5=C4N=C(N)NC5=O)[C@H](O)[C@@H]2O)[C@]2(C)[N+]4=C(C(C)=C5[N+]6=C(C=C7[N+](=C1[C@@H](CCC(N)=O)C7(C)C)[Co-2]364C[C@H]1O[C@@H](N3C=NC4=C3N=CN=C4N)[C@H](O)[C@@H]1O)[C@@H](CCC(N)=O)[C@]5(C)CC(N)=O)[C@@H](CCC(N)=O)[C@]2(C)CC(N)=O
- alpha-ribazole (MNXM729592; chebi:10329), C14H18N2O4, charge 0, SMILES CC1=C(C)C=C2C(=C1)N=CN2[C@H]1O[C@H](CO)[C@@H](O)[C@H]1O
- GMP (MNXM1101285; chebi:58115), C10H12N5O8P, charge -2, SMILES NC1=NC2=C(N=CN2[C@@H]2O[C@H](COP(=O)([O-])[O-])[C@@H](O)[C@H]2O)C(=O)N1
- Adenosyl cobyrinate diamide (MNXM735499; biggM:adcobdam), C55H68CoN11O15, charge -4, SMILES C/C1=C2/N([Co+]C[C@H]3O[C@@H](N4C=NC5=C4N=CN=C5N)[C@H](O)[C@@H]3O)[C@H]([C@H](CC(=O)[O-])[C@@]2(C)CCC(=O)[O-])[C@]2(C)N=C(/C(C)=C3\N=C(/C=C4\N=C1[C@@H](CCC(=O)[O-])C4(C)C)[C@@H](CCC(=O)[O-])[C@]3(C)CC(N)=O)[C@@H](CCC(=O)[O-])[C@]2(C)CC(N)=O

The same reaction in each source database:
- BiGG ADOCBLS1: GMP C10H12N5O8P + H+ + Adenosyl cobyrinate diamide = Adenosine-GDP-cobinamide + N1-(alpha-D-ribosyl)-5,6-dimethylbenzimidazole
